D-Gulitol (cpd01187) in ModelSEED biochemistry

formula C6H14O6, charge 0, mass 182.0; SMILES OC[C@@H](O)[C@H](O)[C@@H](O)[C@@H](O)CO; InChIKey FBPFZTCFMRRESA-FSIIMWSLSA-N

Synonyms: (2R,3S,4S,5S)-hexane-1,2,3,4,5,6-hexol; L-Glucitol; L-Sorbitol; L-glucitol; L-sorbitol

KEGG C01722; MetaCyc CPD-12810; ChEBI 28789; BiGG sbt__L

Formed in:
- D-Gulitol [outside] <=> D-Gulitol [inside] (rxn09661)
- H+ [outside] + D-Gulitol [outside] <=> H+ [inside] + D-Gulitol [inside] (rxn13127)
Consumed in:
- NAD + D-Gulitol <=> NADH + H+ + L-Sorbose (rxn09395)
- NAD + D-Gulitol <=> NADH + H+ + L-Fructose (rxn12177, EC 1.1.1.15)
- NAD + D-Gulitol <=> NADH + H+ + L-Fructose (rxn22171, EC 1.1.1.15)